# hsa-miR-4275

Organism: Homo sapiens
Source: miRTarBase
Content: experimentally tested microRNA to target interactions; genes are those of the organism named

Weak evidence from HITS-CLIP, PMID 19536157 (4):
- BICD2 (BICD cargo adaptor 2)
- FCGR2A (Fc gamma receptor IIa)
- RLIM (ring finger protein, LIM domain interacting)
- SPDL1 (spindle apparatus coiled-coil protein 1)

Weak evidence from HITS-CLIP, PMID 21572407 (3):
MRPS10, PGM3, SPRY1

Weak evidence from HITS-CLIP, PMID 23313552 (2):
ICOSLG, RABL3

Weak evidence from HITS-CLIP, PMID 23824327 (8):
- FKBP14 (FKBP prolyl isomerase 14)
- HMGB1 (high mobility group box 1)
- IER5 (immediate early response 5)
- INO80D (INO80 complex subunit D)
- PABPC1L2A (poly(A) binding protein cytoplasmic 1 like 2A)
- SLC22A1 (solute carrier family 22 member 1)
- SLC25A24 (solute carrier family 25 member 24)
- WTIP (WT1 interacting protein)

Weak evidence from HITS-CLIP, PMID 27418678 (2):
- HNRNPH1 (heterogeneous nuclear ribonucleoprotein H1)
- TSPAN31 (tetraspanin 31)

Weak evidence from PAR-CLIP, HITS-CLIP, PMID 21572407 (1):
- BCL2L11 (BCL2 like 11)

Weak evidence from PAR-CLIP, PMID 20371350 (6):
BLTP3A CELF2 FAM241A FOXO3 RAB32 ZNF391

Weak evidence from PAR-CLIP, PMID 21572407 (7):
CDC27, EIF4G2, EPB41L3, EPHA4, ORC4, STRN3, ZNF275

Weak evidence from PAR-CLIP, PMID 22012620 (12):
GSPT1, ANKRD33B, IFNGR2, USP44, XPNPEP3, SMU1, FRS2, DPP8, RSL1D1, FSIP2, ARL10, ZNF780A

Weak evidence from PAR-CLIP, PMID 22100165 (2):
ARL5B UBASH3B

Weak evidence from PAR-CLIP, PMID 23446348 (4):
- C15orf40 (chromosome 15 open reading frame 40)
- LRRC55 (leucine rich repeat containing 55)
- MTRNR2L8 (MT-RNR2 like 8 (pseudogene))
- PPP6C (protein phosphatase 6 catalytic subunit)

Weak evidence from PAR-CLIP, PMID 23592263 (7):
- ALDH9A1 (aldehyde dehydrogenase 9 family member A1)
- CCND2 (cyclin D2)
- SPRED1 (sprouty related EVH1 domain containing 1)
- ANKEF1 (ankyrin repeat and EF-hand domain containing 1)
- RAB5B (RAB5B, member RAS oncogene family)
- NUFIP2 (nuclear FMR1 interacting protein 2)
- MYBL1 (MYB proto-oncogene like 1)

Weak evidence from PAR-CLIP, PMID 24398324 (1):
SFT2D2

Weak evidence from PAR-CLIP, PMID 26701625 (3):
RPS6KB1, CCT7, EREG

Weak evidence from PAR-CLIP, PMID 27292025 (4):
LIN54, PGAP4, PPP1R2, SLC28A1
